Organism: Mycobacterium tuberculosis (strain ATCC 25177 / H37Ra)

Member: Thymidylate synthase, gene thyA (MRA_2789), UniProt A5U6B7, EC 2.1.1.45
  dUMP + (6R)-5,10-methylene-5,6,7,8-tetrahydrofolate = 7,8-dihydrofolate + dTMP [RHEA:12104]
  Location: Cytoplasm
  Function: Catalyzes the reductive methylation of 2'-deoxyuridine-5'-monophosphate (dUMP) to 2'-deoxythymidine-5'-monophosphate (dTMP) while utilizing 5,10-methylenetetrahydrofolate (mTHF) as the methyl donor and reductant in the reaction, yielding dihydrofolate (DHF) as a by-product. This enzymatic reaction provides an intracellular de novo source of dTMP, an essential precursor for DNA biosynthesis.
  Evidence for the pathway: by sequence model
Member: Flavin-dependent thymidylate synthase, gene thyX (MRA_2779), UniProt A5U6A7, EC 2.1.1.148
  dUMP + (6R)-5,10-methylene-5,6,7,8-tetrahydrofolate + NADPH + H(+) = dTMP + (6S)-5,6,7,8-tetrahydrofolate + NADP(+) [RHEA:29043]
  Cofactors: FAD
  Evidence for the pathway: by sequence model

Pathway: dTTP biosynthesis (pyrimidine metabolism) in Mycobacterium tuberculosis (strain ATCC 25177 / H37Ra).
